Reaction: 2 H(+) + 2 ferrocyanide + H2O2 = 2 ferricyanide + 2 H2O
Mass and charge balanced.
Compounds:
- H(+) (MNXM1; mnx:PROTON), H, charge 1, SMILES [H+]
- ferrocyanide (MNXM729733; chebi:5032), C6FeN6, charge -4, SMILES N#C[Fe-4](C#N)(C#N)(C#N)(C#N)C#N
- H2O2 (MNXM732620; chebi:16240), H2O2, charge 0, SMILES [H]OO[H]
- ferricyanide (MNXM729731; chebi:5020), C6FeN6, charge -3, SMILES N#C[Fe-3](C#N)(C#N)(C#N)(C#N)C#N
- H2O (WATER; mnx:WATER), H2O, charge 0, SMILES [H]O[H]

The same reaction in each source database:
- SABIO-RK: 2 H+ + H2O2 + 2 Hexacyanoferrate(II) = 2 H2O + 2 Hexacyanoferrate(III)

Names: manganese peroxidase
EC numbers: 1.11.1.13 (manganese peroxidase)
Source identifiers: SABIO-RK 10465
MetaNetX MNXR129742
